# Galactogen
KEGG compound C01698

## Properties
- Formula: C6H12O6(C12H20O10)n

## Reactions
- UDP-alpha-D-galactose + Galactogen <=> UDP + (1->6)-beta-D-Galactosylgalactogen (R03679, EC 2.4.1.205)

## Cross-references
- CAS: 37208-43-8
- PubChem: 4838
